# Vitamin A Deficiency
Organism: Homo sapiens
Source: DisGeNet, disease

Members (5):
1. BMP4, LRAT, PARP1, RBP4, TGM1